Viloxazine (INN)
KEGG drug D08673

## Properties
- Formula: C13H19NO3
- Exact mass: 237.1365
- Mol weight: 237.29

## Efficacy
- Antidepressant, Selective noradrenaline reuptake inhibitor (NRI)

## Targets
- SLC6A2 (NAT1)

## Pathways of the targets
- Synaptic vesicle cycle (hsa04721)

## Metabolism
- Enzyme: CYP2D6, UGT1A9, UGT2B15

## Class
- Neuropsychiatric agent
- DG03085  Selective norepinephrine reuptake inhibitor (NRI)
- Metabolizing enzyme substrate
- DG01644  CYP2D6 substrate
- DG02924  UGT substrate
- DG03188  UGT1A9 substrate
- DG03187  UGT2B15 substrate

## Classification
- Anatomical Therapeutic Chemical (ATC) classification > N NERVOUS SYSTEM > N06 PSYCHOANALEPTICS > N06A ANTIDEPRESSANTS > N06AX Other antidepressants > N06AX09 Viloxazine
- Drug groups > Neuropsychiatric agent > DG03085  Selective norepinephrine reuptake inhibitor (NRI) > DG00956  Viloxazine
- Drug groups > Metabolizing enzyme substrate > DG01644  CYP2D6 substrate > DG00956  Viloxazine
- Drug groups > Metabolizing enzyme substrate > DG02924  UGT substrate > DG03188  UGT1A9 substrate > DG00956  Viloxazine
- Drug groups > Metabolizing enzyme substrate > DG02924  UGT substrate > DG03187  UGT2B15 substrate > DG00956  Viloxazine
- Target-based classification of drugs > Transporters > Solute carrier family > SLC6 > SLC6A2 (NAT1)
- Drug metabolizing enzymes and transporters [br08309.html] > Drug metabolizing enzymes

## Comment
- ATC code: N06AX09
- Chemical structure group: DG00956
- Product (DG00956): D02572<US>

## Cross-references
- CAS: 46817-91-8
- PubChem: 96025356
- LigandBox: D08673
- J-GLOBAL: J16.881E
